CopR - Lactobacillaceae
Lactobacillaceae, RegPrecise 3

Biological process: Copper homeostasis
Effector: Copper ion, (Cu2+)
Regulator family: CopY
Regulator type: Transcription factor
Regulation mode: repressor
Genomes: Leuconostoc mesenteroides subsp. mesenteroides ATCC 8293 (2 genes); Oenococcus oeni PSU-1 (2 genes); Lactobacillus plantarum WCFS1 (2 genes); Lactobacillus johnsonii NCC 533 (4 genes); Lactobacillus acidophilus NCFM (4 genes); Pediococcus pentosaceus ATCC 25745 (2 genes); Lactobacillus sakei subsp. sakei 23K (2 genes); Lactobacillus delbrueckii subsp. bulgaricus ATCC BAA-365 (3 genes); Lactobacillus casei ATCC 334 (5 genes); Lactobacillus fermentum IFO 3956 (4 genes); Lactobacillus salivarius subsp. salivarius UCC118 (3 genes); Lactobacillus brevis ATCC 367 (4 genes); Lactobacillus helveticus DPC 4571 (5 genes); Lactobacillus reuteri JCM 1112 (4 genes); Lactobacillus rhamnosus GG (2 genes)
Most common sites: GTGACTACAGTTGTAAACTA, TAGTTTACAGTTGTAGACTA, AAGTCTACAAGTGTAGACTA, ACGTTTACGGTTGTAAACTA, TCGTCTACAATTGTAAACTT, TAAATTACAGATGTAGACAA

Regulated gene orthologs, most conserved first:
- copR (Copper transport transcriptional regulator CopR, CopY family): 14 of 15 genomes (LEUM_0049, OEOE_1648, lp_3365, LJ1835, LBA1963, PEPE_1646, LSA1461, LBUL_0587, LSEI_A02, LAF_1037, LVIS_0270, lhv_2094, LAR_0894, LGG_01802)
- copB (Copper-translocating P-type ATPase (EC 3.6.3.4)): 9 of 15 genomes (LEUM_0048, OEOE_1647, lp_3363, PEPE_1645, LSA1460, LSEI_A01, LVIS_0269, lhv_1944, LGG_01801)
- copA2 (Copper-exporting ATPase (EC 3.6.3.4)): 8 of 15 genomes (LJ1836, LBA1964, LBUL_0588, LAF_0138, LSL_1706, LVIS_0274, lhv_2095, LAR_0423)
- copA (Copper-translocating P-type ATPase (EC 3.6.3.4)): 8 of 15 genomes (LJ1838, LBA1966, LBUL_0589, LAF_0140, LSL_1704, LVIS_0273, lhv_2097, LAR_0425)
- copA3 (Copper-exporting ATPase (EC 3.6.3.4)): 6 of 15 genomes (LJ1837, LBA1965, LAF_0139, LSL_1705, lhv_2096, LAR_0424)
- LSEI_1744 (Hypothetical protein): 1 of 15 genomes (LSEI_1744)
